SB 277011
organism not stated, Comparative Toxicogenomics Database, MeSH C409982

Interactions in context:
- SB 277011 binds to and results in decreased activity of DRD3 protein (PMID 12417684, 12589386, 15083257)
